MTAP (Homo sapiens): relations recorded in Recon X
The pairs below are inferred automatically from reactions and complexes. Any citations are for those, not for the pair itself.

MTAP catalyses a step that follows the step catalysed by ATP6V0A1 [PMID 2543672, 3091600, 6785752, 10224039, 12628346, 16000004 and 2 more]; ATP6V0A2 [PMID 2543672, 3091600, 6785752, 10224039, 12628346, 16000004 and 2 more]; ATP6V0A4 [PMID 2543672, 3091600, 6785752, 10224039, 12628346, 16000004 and 2 more]; ATP6V0B [PMID 2543672, 3091600, 6785752, 10224039, 12628346, 16000004 and 2 more]; ATP6V0C [PMID 2543672, 3091600, 6785752, 10224039, 12628346, 16000004 and 2 more]; ATP6V0D1 [PMID 2543672, 3091600, 6785752, 10224039, 12628346, 16000004 and 2 more]; ATP6V0D2 [PMID 2543672, 3091600, 6785752, 10224039, 12628346, 16000004 and 2 more]; ATP6V0E1 [PMID 2543672, 3091600, 6785752, 10224039, 12628346, 16000004 and 2 more]; ATP6V1A [PMID 2543672, 3091600, 6785752, 10224039, 12628346, 16000004 and 2 more]; ATP6V1B1 [PMID 2543672, 3091600, 6785752, 10224039, 12628346, 16000004 and 2 more]; ATP6V1B2 [PMID 2543672, 3091600, 6785752, 10224039, 12628346, 16000004 and 2 more]; ATP6V1C1 [PMID 2543672, 3091600, 6785752, 10224039, 12628346, 16000004 and 2 more]; ATP6V1C2 [PMID 2543672, 3091600, 6785752, 10224039, 12628346, 16000004 and 2 more]; ATP6V1D [PMID 2543672, 3091600, 6785752, 10224039, 12628346, 16000004 and 2 more]; ATP6V1E1 [PMID 2543672, 3091600, 6785752, 10224039, 12628346, 16000004 and 2 more]; ATP6V1E2 [PMID 2543672, 3091600, 6785752, 10224039, 12628346, 16000004 and 2 more]; ATP6V1F [PMID 2543672, 3091600, 6785752, 10224039, 12628346, 16000004 and 2 more]; ATP6V1G1 [PMID 2543672, 3091600, 6785752, 10224039, 12628346, 16000004 and 2 more]; ATP6V1G2 [PMID 2543672, 3091600, 6785752, 10224039, 12628346, 16000004 and 2 more]; ATP6V1G3 [PMID 2543672, 3091600, 6785752, 10224039, 12628346, 16000004 and 2 more]; ATP6V1H [PMID 2543672, 3091600, 6785752, 10224039, 12628346, 16000004 and 2 more]; PPA1 [PMID 656444, 2543672, 3091600, 4130389, 6022858, 6785752 and 8 more]; SLC25A20 [PMID 2543672, 3091600, 8691743, 16000004]; SMS [PMID 2543672, 2730590, 3091600, 6785752, 7546290, 8687427 and 2 more]; SRM [PMID 2069720, 2543672, 2730590, 3091600, 6785752, 8343131 and 3 more].
MTAP catalyses a step that follows the step catalysed by TCIRG1 [PMID 2543672, 3091600, 6785752, 10224039, 12628346, 16000004 and 2 more].
MTAP catalyses a step that precedes the step catalysed by APRT [PMID 457664, 865583, 1746557, 2543672, 3091600, 3343350 and 10 more]; PNP [PMID 2543672, 3091600, 6087295, 9305963, 16000004]; SLC29A2 [PMID 2543672, 3091600, 12006583, 12838422, 16000004]; SLC29A3 [PMID 2543672, 2925670, 3091600, 12838422, 15701636, 16000004].
MTAP controls consumption of 5'-S-methyl-5'-thioadenosine [PMID 2543672, 3091600, 6785752, 8687427, 16000004, 22464254]; hydrogenphosphate [PMID 2543672, 3091600, 6785752, 8687427, 16000004, 22464254].
MTAP controls production of S-methyl-5-thio-alpha-D-ribose 1-phosphate(2-) [PMID 2543672, 3091600, 6785752, 8687427, 16000004, 22464254]; adenine [PMID 2543672, 3091600, 6785752, 8687427, 16000004, 22464254].